Reaction catalysed:
- 7-methylxanthine + NADPH + O2 + H(+) = xanthine + formaldehyde + NADP(+) + H2O
- 7-methylxanthine + NADH + O2 + H(+) = xanthine + formaldehyde + NAD(+) + H2O
Rhea reactions: 7-methylxanthine + NADPH + O2 + H(+) = xanthine + formaldehyde + NADP(+) + H2O (RHEA:30307); 7-methylxanthine + NADH + O2 + H(+) = xanthine + formaldehyde + NAD(+) + H2O (RHEA:30311)

Swiss-Prot proteins (1 in 1 organisms):
- Pseudomonas sp. (strain TJI-51): G1E_06898 (F0E1K6)

This is EC 1.14.13.128, 7-methylxanthine demethylase.
Class: Oxidoreductases (EC 1.-.-.-) > Acting on paired donors, with incorporation or reduction of molecular oxygen. The oxygen incorporated need not be derived from O2 (EC 1.14.-.-) > With NADH or NADPH as one donor, and incorporation of one atom of oxygen (EC 1.14.13.-)
Comments:
- NADH is the preferred cofactor.
- Part of the caffeine degradation pathway in Pseudomonas putida.
